Sofosbuvir and velpatasvir
KEGG drug D10827
Also called: Epclusa (TN)

Properties:
- Component: Sofosbuvir, Velpatasvir

Efficacy:
- Antiviral

Diseases:
- Hepatitis C virus infection

Targets:
- HCV NS5A
- HCV NS5B

Metabolism:
- Enzyme: CYP2B6, CYP2C8, CYP3A4
- Transporter: ABCB1, ABCG2

Interactions:
- Transporter inhibition: ABCB1, ABCG2, SLCO1B1, SLCO1B3

Class:
- Antiviral
- DG03198  Anti-HCV agent
- Metabolizing enzyme substrate
- DG02919  CYP2B6 substrate
- DG02918  CYP2C8 substrate
- DG01633  CYP3A/CYP3A4 substrate
- DG02913  CYP3A4 substrate
- Transporter substrate
- DG01665  ABCB1 substrate
- DG01913  ABCG2 substrate
- Transporter inhibitor
- DG01622  ABCB1 inhibitor
- DG02862  ABCG2 inhibitor
- DG02865  SLCO1B1 inhibitor
- DG02907  SLCO1B3 inhibitor

Classification:
- Anatomical Therapeutic Chemical (ATC) classification > J ANTIINFECTIVES FOR SYSTEMIC USE > J05 ANTIVIRALS FOR SYSTEMIC USE > J05A DIRECT ACTING ANTIVIRALS > J05AP Antivirals for treatment of HCV infections > J05AP55 Sofosbuvir and velpatasvir
- USP drug classification > Antivirals > Anti-hepatitis C (HCV) Agents > Sofosbuvir/ Velpatasvir
- Therapeutic category of drugs in Japan > 6  Agents against pathologic organisms and parasites > 62  Chemotherapeutics > 625  Antivirals > 6250  Antivirals
- Drug groups > Antiviral > DG03198  Anti-HCV agent
- Drug groups > Metabolizing enzyme substrate > DG02919  CYP2B6 substrate
- Drug groups > Metabolizing enzyme substrate > DG02918  CYP2C8 substrate
- Drug groups > Metabolizing enzyme substrate > DG01633  CYP3A/CYP3A4 substrate > DG02913  CYP3A4 substrate
- Drug groups > Transporter substrate > DG01665  ABCB1 substrate
- Drug groups > Transporter substrate > DG01913  ABCG2 substrate
- Drug groups > Transporter inhibitor > DG01622  ABCB1 inhibitor
- Drug groups > Transporter inhibitor > DG02862  ABCG2 inhibitor
- Drug groups > Transporter inhibitor > DG02865  SLCO1B1 inhibitor
- Drug groups > Transporter inhibitor > DG02907  SLCO1B3 inhibitor
- Drug classes > Antiviral > DG03198  Anti-HCV agent
- Antimicrobials > Antivirals > Genome replication inhibitor > HCV NS5A/NS5B inhibitor
- New drug approvals in the USA [br08319.html] > New molecular entities and new therapeutic biological products
- New drug approvals in Europe [br08329.html] > European public assessment reports (EPAR) authorised medicine
- New drug approvals in Japan [br08318.html] > Drugs with new active ingredients
- New drug approvals in the USA, Europe and Japan [br08328.html] > Approval dates by FDA, EMA and PMDA
- Drug metabolizing enzymes and transporters [br08309.html] > Drug metabolizing enzymes
- Drug metabolizing enzymes and transporters [br08309.html] > Drug transporters

Comment:
- Sofosbuvir and Velpatasvir are substrates of BCRP and P-gp.
- Velpatasvir is metabolized by CYP2B6, CYP2C8 and CYP3A4, and it is an inhibitor of the following transporters: P-gp, BCRP, OATP1B1 and OATP1B3.
- Therapeutic category: 6250
- ATC code: J05AP55
- Product: D10827<JP/US>

Cross-references:
- PubChem: 319902627
